TLNC1
GO-CAM causal activity model. Organism: Homo sapiens.
molecular adaptor activity
Gene products: URS0000759EB6_9606

Activities:
1. protein binding, enabled by URS0000759EB6_9606 [PMID  35477447]
   occurs in: nucleus [PMID  35477447]
   part of: positive regulation of protein export from nucleus (part of negative regulation of signal transduction by p53 class mediator (part of positive regulation of cell growth (part of positive regulation of cell population proliferation))) [PMID  35477447]